Organism: Homo sapiens
Source: Almen2009, functional category of intercellular communication
Parent category: receptor

Members (56):
ACVR1, ACVR1B, ACVR1C, ACVR2A, ACVR2B, AMHR2, AXL, BMPR1A, BMPR2, CSF1R, DDR1, DDR2, EGFR, EPHA1, EPHA10, EPHA3, EPHA4, EPHA7, EPHA8, EPHB1, EPHB2, EPHB3, EPHB4, ERBB2, ERBB3, ERBB4, FGFR1, FLT1, FLT4, GUCY2C, GUCY2F, IGF1R, INSRR, KDR, KIT, LTK, MERTK, MET, MST1R, NPR1, NPR2, NPR3, NTRK1, NTRK3, PDGFRA, PDGFRB, PKDCC, PTK7, RET, ROR1
ROR2, ROS1, TGFBR1, TGFBR2, TIE1, TYRO3

Category: kinase